EC 2.1.1.151: cobalt-factor II C(20)-methyltransferase

Other names: Cobalt-precorrin-2 C(20)-methyltransferase
Class: Transferases (EC 2.-.-.-) > Transferring one-carbon groups (EC 2.1.-.-) > Methyltransferases (EC 2.1.1.-)
Reaction catalysed:
- Co-precorrin-2 + S-adenosyl-L-methionine = Co-precorrin-3 + S-adenosyl-L-homocysteine + H(+)
Rhea reactions: Co-precorrin-2 + S-adenosyl-L-methionine = Co-precorrin-3 + S-adenosyl-L-homocysteine + H(+) (RHEA:17997)
Comments:
- This enzyme participates in the anaerobic (early cobalt insertion) cobalamin biosynthesis pathway.
- See EC 2.1.1.130 for the equivalent enzyme that participates in the aerobic cobalamin biosynthesis pathway.
Pathways recorded on its proteins:
- Cofactor biosynthesis; adenosylcobalamin biosynthesis; cob(II)yrinate a,c-diamide from sirohydrochlorin (anaerobic route) (2)

Swiss-Prot proteins (2 in 2 organisms):
- Methanocaldococcus jannaschii (strain ATCC 43067 / DSM 2661 / JAL-1 / JCM 10045 / NBRC 100440) (Methanococcus jannaschii): cbiL (Q58181)
- Salmonella typhimurium (strain LT2 / SGSC1412 / ATCC 700720): cbiL (Q05593)
